MNXR96317: B mannosyltransferase, endoplasmic reticulum

Reaction: (dimannosyl),(phosphoethanolaminyl)-mannosyl-glucosylaminyl-acylphosphatidylinositol (H6) + Dolichol phosphate = (mannosyl),(phosphoethanolaminyl)-mannosyl-glucosylaminyl-acylphosphatidylinositol (B) + Dolichyl phosphate D mannose
Not balanced or not checked.
Compounds:
- (dimannosyl),(phosphoethanolaminyl)-mannosyl-glucosylaminyl-acylphosphatidylinositol (H6) (MNXM163058; biggM:m2emgacpail_cho)
- Dolichol phosphate (MNXM51499; hmdb:HMDB0006353), C15H29O4P, charge 0, SMILES CC(C)=CCC/C(C)=C/CCC(C)CCOP(=O)(O)O
- (mannosyl),(phosphoethanolaminyl)-mannosyl-glucosylaminyl-acylphosphatidylinositol (B) (MNXM163626; biggM:memgacpail_cho)
- Dolichyl phosphate D mannose (MNXM733603; biggM:dolmanp)

The same reaction in each source database:
- BiGG BMTer (B mannosyltransferase, endoplasmic reticulum): Dolichol phosphate C15H27O4P + H+ + (dimannosyl),(phosphoethanolaminyl)-mannosyl-glucosylaminyl-acylphosphatidylinositol (H6) = Dolichyl phosphate D mannose C21H38O9P + (mannosyl),(phosphoethanolaminyl)-mannosyl-glucosylaminyl-acylphosphatidylinositol (B)
